MNXR120035: reaction in the MetaNetX namespace

Reaction: CO2 + (-)-hinokiresinol = 4-coumaryl-4-coumarate
Mass and charge balanced.
Compounds:
- CO2 (MNXM13; chebi:16526), CO2, charge 0, SMILES O=C=O
- (-)-hinokiresinol (MNXM149063; chebi:435764), C17H16O2, charge 0, SMILES C=C[C@@H](/C=C/C1=CC=C(O)C=C1)C1=CC=C(O)C=C1
- 4-coumaryl-4-coumarate (MNXM147385; metacycM:CPD-17610), C18H16O4, charge 0, SMILES O=C(/C=C/C1=CC=C(O)C=C1)OC/C=C/C1=CC=C(O)C=C1

The same reaction in each source database:
- MetaCyc RXN-16368: 4-coumaryl-4-coumarate => (7S)-trans-hinokiresinol + CO2
- ModelSEED rxn45205: 4-coumaryl-4-coumarate = CO2 + (7S)-(E)-hinokiresinol
